Aldh1a1, aldehyde dehydrogenase family 1, subfamily A1 (Mus musculus)

Lipid-related gene in the LIPID MAPS Proteome Database (LMP001426). Gene ID 11668. UniProt P24549.

Synonyms: Ahd-2; Ahd2; Aldh1; Aldh1a2; E1; Raldh1
Alternate names: retinal dehydrogenase 1; ALHDII; ALDH-E1; RALDH 1; aldehyde dehydrogenase, cytosolic; aldehyde dehydrogenase family 1 member A1; alcohol dehydrogenase family 1, subfamily A1; alcohol dehydrogenase family 1, subfamily A2; aldehyde dehydrogenase 1, liver cytosolic (class 1)
Map Location: 19 B 19 13.91 cM
EC Number: 1.2.1.36
Catalytic Activity: Retinal + NAD(+) + H(2)O = retinoate + NADH.
Function: In addition to the activity on acetaldehyde and related substrates, is also involved in the oxidation of aldehydes derived from biogenic amines such as epinephrine and norepinephrine, as well as the aldehydes generated via lipid peroxidation. Binds free retinal and cellular retinol-binding protein-bound retinal. Can convert/oxidize retinaldehyde to retinoic acid (By similarity). {ECO:0000250}.
Pathway: Cofactor metabolism; retinol metabolism.
Similarity: Belongs to the aldehyde dehydrogenase family. {ECO:0000305}.
Subcellular Location: Cytoplasm.
Subunit: Homodimer.
Tissue Specificity: Expressed in the liver, lung, and testis. Apparently not expressed at detectable levels in kidney, stomach, ovary, heart, and brain.
KEGG pathways: Retinol metabolism
GO function: 3-chloroallyl aldehyde dehydrogenase activity (IDA); benzaldehyde dehydrogenase (NAD+) activity (IEA); retinal dehydrogenase activity (IEA)
GO process: 9-cis-retinoic acid biosynthetic process (IDA); embryonic eye morphogenesis (IGI); estrous cycle phase (IEA); kidney development (IEA); liver development (IEA); midgut development (IEA); optic cup morphogenesis involved in camera-type eye development (IGI); positive regulation of apoptotic process (IGI); protein homotetramerization (IEA); response to drug (IDA); response to estradiol (IEA); response to ethanol (IEA); response to oxidative stress (IEA); response to retinoic acid (IEA); retinoic acid metabolic process (IDA); retinol metabolic process (IMP)
GO component: cytoplasm (IEA); nucleus (IEA)
Domains: Aldehyde dehydrogenase N-terminal domain; Aldehyde dehydrogenase domain; Aldehyde dehydrogenase, C-terminal; Aldehyde dehydrogenase, cysteine active site; Aldehyde dehydrogenase, glutamic acid active site; Aldehyde/histidinol dehydrogenase